Text mining of the figure suggests these Homo sapiens genes: ACE2, ACE, ADAM17

Caption: Binding COVID19 to ACE2 leads to suppression of ACE2 activity following augmented ACE2 shedding (via hyperactivation of ADAM17) and ACE2 down expression (via membrane fusion and virus entry into infected cells). It was hypnotized ACE1/ACE2 imbalance and augmented Ang II/ AT1 signaling besides in attenuate Ang (1–7)/Mas signaling pathway. Augmentation in Ang II/AT1R axis triggers servals pathways including PI3K/Akt, JAK/STAT, ERK/MAPK which leads to overexpression of inflammatory factors, HIF‐1, ROS, fibrosis factors. On the other hand, direct COVID19 invasion leads to tubular epithelial and podocytes damages. Altogether mentioned factors and changes result in acute tubular necrosis, interstitial inflammation, podocyte injury, microangiopathy, and hypercoagulation to result in organ injury and AKI associated with COVID19
Paper: The lethal internal face of the coronaviruses: Kidney tropism of the SARS, MERS, and COVID19 viruses. Roza Motavalli, et al. IUBMB Life. 2021 Aug;73(8):1005-1015. PMC8426673, F1
Pathway figure: Lethal internal face of the coronaviruses: Kidney tropism of the SARS, MERS, and COVID19 viruses
